Global Phosphoproteomic Analysis Reveals the Involvement of Phosphorylation in Aflatoxins Biosynthesis in the Pathogenic Fungus Aspergillus flavus
Global Phosphoproteomic Analysis Reveals the Involvement of Phosphorylation in Aflatoxins Biosynthesis in the Pathogenic Fungus Aspergillus flavus. Silin Ren, et al. Sci Rep. 2016;6:34078. PMC5036175, Figure 6

Kxk: hexokinase Kxk. G6P: glucose-6-phosphate. PgmA: phosphoglucomutase PgmA. G1P: glucose-1-phosphate. Gsy1: glycogen synthase Gsy1. G6PD: glucose-6-phosphate 1-dehydrogenase. 6PGL: 6-phosphogluconolactone. F1,6BP: fructose 1,6-bisphosphate. Aldolase: fructose-bisphosphate aldolase. GADP: glyceraldehyde 3-phosphate. 3PG: 3-phosphoglycerate. PGM: phosphoglycerate mutase. 2PG: 2-phosphoglycerate. PEP: phosphoenolpyruvate. PK: pyruvate kinase. PdcA: pyruvate decarboxylase PdcA. ACC: acetyl-CoA carboxylase. ACP: acyl carrier protein. Fasβ: fatty acid synthase beta subunit. PKS: polyketide synthase. Pex19: peroxisomal membrane protein receptor Pex19. Ste11: MAP kinase kinase kinase Ste11. Ypd1: phosphorelay intermediate protein Ypd1. Ste20: serine/threonine kinase Ste20. Mlp: filament-forming protein Tpr/p270. Sho1: high osmolarity signaling protein Sho1. Sln1: sensor histidine kinase/response regulator TcsB/Sln1. Ste2: developmental regulator FlbA. Ste3: a-pheromone receptor PreA. Mid2: mating pheromone-induced death protein 2. Ste7: MAP kinase kinase Ste7. Fus3: MAP kinase Fus3. Kss1: MAP kinase Kss1. Ssk2: MAP kinase kinase kinase SskB. Pbs2: MAP kinase kinase Pbs2. Hog1: MAP kinase SakA. Pkc1: protein kinase c. Bck1: MAP kinase kinase kinase Bck1. Mkk1, 2: MAP kinase kinase Mkk2. Slt2: MAP kinase MpkA.

Possible Homo sapiens genes, matched automatically to the figure's text: MID2, G6PD, PEX19, PC
